Zymomonas mobilis ZM4 (BioModels BIOMD0000001088): Toluene degradation
Organism: Zymomonas mobilis
2 reactions and 2 genes.
The model assigns no subsystems; reactions are grouped by the KEGG pathway of their KEGG reaction, so a group may be only a fragment of its pathway.

reaction | equation | compartment | EC | gene rule | PMID
R09220: carboxymethylenebutenolidase | H2O;Water + 3-Chloro-2-methyldienelactone => 3-Chloro-2-methylmaleylacetate | cytoplasm | 3.1.1.45 | Q5NMT5 [ZMO1351] or Q5NKZ4 [ZMO1992] | -
R09222: carboxymethylenebutenolidase | H2O;Water + 2-Chloro-5-methyl-cis-dienelactone => 2-Chloro-5-methylmaleylacetate | cytoplasm | 3.1.1.45 | Q5NMT5 [ZMO1351] or Q5NKZ4 [ZMO1992] | -

Genes: Q5NMT5, Q5NKZ4